# E3 ubiquitin-protein ligase RNF4
KEGG ortholog K22651
Symbol: RNF4
EC: 2.3.2.27

Functional classification
* KEGG Orthology (KO) > Brite Hierarchies > Protein families: genetic information processing > Ubiquitin system
* Enzymes > 2. Transferases > 2.3  Acyltransferases > 2.3.2  Aminoacyltransferases > 2.3.2.27  RING-type E3 ubiquitin transferase
* Ubiquitin system > Ubiquitin ligases (E3) > Single Ring-finger type E3 > Other single Ring-finger type E3

Genes in model organisms
* Homo sapiens (human): RNF4
* Mus musculus (house mouse): Rnf4
* Drosophila melanogaster (fruit fly): dgrn
* Arabidopsis thaliana (thale cress): AT3G07200, AT5G48655
* Rattus norvegicus (rat): Rnf4
* Danio rerio (zebrafish): rnf4
* Oryza sativa japonica (Japanese rice): 107276681, 4324365, 4347500

Cross-references
* GO: 0032184 0050681

References
* Chiariotti L et al. Identification and characterization of a novel RING-finger gene (RNF4) mapping at 4p16.3. Genomics 47:258-65 (1998) PMID:9479498
